Chang2011_MetabolicNetworkReconstruction_ChlamydomonasReinhardtii (BioModels MODEL1106200000): Ascorbate and aldarate metabolism
Organism: Chlamydomonas reinhardtii
3 reactions and 4 genes.

1. UDP-glucuronate glucuronohydrolase (UDPGLCURH)
   H2O + UDP-D-glucuronate → D-Glucuronate + H+ + UDP  (cytosol)
   Genes: CRv4_Au5.s7.g13886.t1 or CRv4_Au5.s7.g13891.t1

2. L-ascorbate:oxygen oxidoreductase (ASCBOR), EC 1.10.3.3
   2 Ascorbate + O2 → 2 Dehydroascorbate + 2 H2O  (thylakoid Lumen)
   Genes: CRv4_Au5.s1.g1600.t1

3. glutathione:dehydroascorbate oxidoreductase (GTHDHu), EC 1.8.5.1
   Dehydroascorbate + 2 Reduced glutathione → Ascorbate + Oxidized glutathione  (thylakoid Lumen)
   Genes: CRv4_Au5.s10.g774.t1

Genes: CRv4_Au5.s1.g1600.t1, CRv4_Au5.s10.g774.t1, CRv4_Au5.s7.g13886.t1, CRv4_Au5.s7.g13891.t1